Glutathione metabolism in Bos taurus (Bovine)

Class: Sulfur metabolism

Member: Glutathione hydrolase 6, gene GGT6, UniProt A7YWM1, EC 3.4.19.13, 2.3.2.2
  an N-terminal (5-L-glutamyl)-[peptide] + an alpha-amino acid => 5-L-glutamyl amino acid + an N-terminal L-alpha-aminoacyl-[peptide] [RHEA:23904]
  glutathione + H2O => L-cysteinylglycine + L-glutamate [RHEA:28807]
  an S-substituted glutathione + H2O => an S-substituted L-cysteinylglycine + L-glutamate [RHEA:59468]
  Location: Membrane; Single-pass type II membrane protein
  Function: Hydrolyzes and transfers gamma-glutamyl moieties from glutathione and other gamma-glutamyl compounds to acceptors.
  Evidence for the pathway: by similarity
Member: Glutathione hydrolase 7, gene GGT7, UniProt Q0V8L2, EC 3.4.19.13, 2.3.2.2
  an N-terminal (5-L-glutamyl)-[peptide] + an alpha-amino acid => 5-L-glutamyl amino acid + an N-terminal L-alpha-aminoacyl-[peptide] [RHEA:23904]
  glutathione + H2O => L-cysteinylglycine + L-glutamate [RHEA:28807]
  an S-substituted glutathione + H2O => an S-substituted L-cysteinylglycine + L-glutamate [RHEA:59468]
  Location: Membrane; Single-pass type II membrane protein
  Evidence for the pathway: by similarity
